MNXR106222: Resistance-Nodulation-Cell Division (RND)

Reaction: hydrogencarbonate (MNXM1094693) [side 1] + glutathione (MNXM490899) [side 1] + prostaglandin D1 (MNXM740252) [side 2] = hydrogencarbonate (MNXM1094693) [side 2] + glutathione (MNXM490899) [side 2] + prostaglandin D1 (MNXM740252) [side 1]
Mass and charge balanced. Transport between compartments.
EC numbers: 2.A.60.1.2

The same reaction in each source database:
- BiGG r2325 (Resistance-Nodulation-Cell Division (RND)): Reduced glutathione [extracellular] + Bicarbonate [extracellular] + Prostaglandin-d1 [cytosol] = Reduced glutathione [cytosol] + Bicarbonate [cytosol] + Prostaglandin-d1 [extracellular]
- VMH r2325: Bicarbonate [cytosol] + Reduced glutathione [cytosol] + prostaglandin-d1 [extracellular] => Bicarbonate [extracellular] + Reduced glutathione [extracellular] + prostaglandin-d1 [cytosol]
